VX-agent
Canis lupus familiaris, Comparative Toxicogenomics Database, MeSH C009680

VX-agent results in decreased activity of protein:
- ACHE, BCHE (PMID 16915560)

Interactions in context:
- [Obidoxime Chloride co-treated with Atropine] inhibits the reaction [VX-agent results in decreased activity of ACHE protein] (PMID 16915560)
